EC 3.4.23.25: saccharopepsin

Other names: Saccharomyces aspartic proteinase; yeast endopeptidase A
Class: Hydrolases (EC 3.-.-.-) > Acting on peptide bonds (peptidases) (EC 3.4.-.-) > Aspartic endopeptidases (EC 3.4.23.-)
Reaction catalysed:
- Hydrolysis of proteins with broad specificity for peptide bonds. Cleaves -Leu-Leu-|-Val-Tyr- bond in a synthetic substrate. Does not act on esters of Tyr or Arg
Comments:
- Located in the vacuole.
- Belongs to peptidase family A1.
- Formerly EC 3.4.4.17, EC 3.4.23.6 and EC 3.4.23.8.

Swiss-Prot proteins (6 in 6 organisms):
- Arthroderma otae (strain ATCC MYA-4605 / CBS 113480) (Microsporum canis): PEP2 (C5FS55)
- Aspergillus fumigatus (strain ATCC MYA-4609 / CBS 101355 / FGSC A1100 / Af293) (Neosartorya fumigata): pep2 (O42630)
- Pyricularia oryzae (strain 70-15 / ATCC MYA-4617 / FGSC 8958) (Rice blast fungus) (Magnaporthe oryzae): PEP4 (G4NDG4)
- Saccharomyces cerevisiae (strain ATCC 204508 / S288c) (Baker's yeast): PEP4 (P07267)
- Trichophyton mentagrophytes (strain ATCC MYA-4681 / CBS 112371) (Arthroderma benhamiae): PEP2 (D4B385)
- Trichophyton verrucosum (strain HKI 0517): PEP2 (D4DEN7)
